The intracellular signaling network regulating T-cell trafficking and differentiation
Early events governing memory CD8+ T-cell differentiation. Joshua J. Obar, et al. Int Immunol. 2010 Aug;22(8):619-625. PMC2908475, F2

Model of the intracellular signaling network regulating T-cell trafficking and differentiation. Antigen-specific CD8+ T cells are activated following engagement of the TCR with cognate peptide antigen presented in the context of MHC-I (p–MHCI). TCR triggering together with inflammatory cytokines of the γc and IL-12 families can regulate T-cell trafficking and differentiation largely through the PI3K pathway. IL-2 signaling appears to be very central in this process as both TCR engagement and IL-12-mediated signaling enhance CD25 expression, whereas IL-21-mediated signaling inhibits CD25 expression. In terms of PI3K activation, both IL-2 and IL-12 strongly activate PI3K, whereas IL-15 and IL-21 weakly activate the PI3K pathway. Strong activation of PI3K results in conversion of PI(4,5)P2 into PI(3,4,5)P3. Accumulation of PI(3,4,5)P3 results in the recruitment of both PKB/Akt and PDK1 to the cell membrane. PDK1 can then phosphorylate PKB/Akt, resulting in its activation. PKB can then phosphorylate Foxo proteins, which results in their exclusion from the nucleus and degradation, which ultimately results in cells being unable to express Foxo target genes, such as Il7ra and Klf2. Inhibition of Foxo-dependent expression of Klf2 will also alter expression of Klf2 target genes, such as Sell (L-selectin/CD62L), Edg1 (S1P1) and Ccr7. PKB can also activate the mTORC1 complex. Activation of mTOR is known to enhance T-bet expression while repressing Eomes expression, which can regulate the fate of the responding CD8+ T cell, but whether Blimp1 or Bcl6 expression is altered by mTOR remains unresolved; furthermore, mTORC1 activity directly regulates Klf2 function. The mTORC1 complex can also be regulated by AMP-activated kinase (AMPK) activity, which inhibits mTORC1 activity. AMPK is a nutrient-sensing pathway that is activated by TNF receptor associated factor 6. Interestingly, rapamycin and metformin can have adjuvant-like functions by targeting the mTORC1 complex and AMPK, respectively.

Possible Homo sapiens genes, matched automatically to the figure's text: IL2, IL15, IL21, IL21R, PTEN, PDK1, EOMES, BCL6, SELL, CCR7
